Sec61g (MGI:MGI:1202066)
GO-CAM causal activity model. Organism: Mus musculus.

Other statements:
- Sec61g (located in membrane) [sequence orthology: PMID 22375059]